Possible Homo sapiens genes, matched automatically to the figure's text: BCR, CD19, SYK, IRS1, RAC1, PTEN, PDK1, CD37, TSC2, BAD, MDM2, RHEB, GAL, BRCA1, MYC, RBL2, MEI1
Possible Mus musculus genes, matched automatically to the figure's text: Bcr, Cd19, Syk, Irs1, Rac1, Pten, ras, Pdk1, Cd37, Tcl1, Tsc2, tor, Bad, Mdm2, Rheb, Gal, Brca1, Myc, Rbl2, Mei1

Caption: PI3K/AKT signaling pathway.
Paper: Network exploration of gene signatures underlying low birth weight induced metabolic alterations. Fei Zhou, et al. Medicine (Baltimore). 2022 Oct 28;101(43):e31489. PMC9622720, F4
Pathway figure: Network exploration of gene signatures underlying low birth weight induced metabolic alterations
